Cel (Bile salt-activated lipase, Q64285), Mus musculus
======================================================

Lipid metabolism enzyme curated in SwissLipids (SLP:000001681). Curated reactions: 14.

1. 1 Hexadecanoyl-9-hydroxyoctadecanoate ester + 1 H2O => 1 H+ + 1 hexadecanoate + 1 9-hydroxy-octadecanoate (RHEA:52053)
2. 1 H2O + 1 9-(9Z-octadecenoyloxy)-octadecanoate => 1 H+ + 1 (9Z)-octadecenoate + 1 9-hydroxy-octadecanoate (RHEA:52049)
3. 1 12-hexadecanoyloxy-octadecanoate + 1 H2O => 1 H+ + 1 hexadecanoate + 1 12-hydroxyoctadecanoate (RHEA:52057)
4. 1 12-(9Z-octadecenoyloxy)-octadecanoate + 1 H2O => 1 H+ + 1 (9Z)-octadecenoate + 1 12-hydroxyoctadecanoate (RHEA:52061)
5. 1 H2O + 1 13-(9Z-octadecenoyloxy)-octadecanoate => 1 (9Z)-octadecenoate + 1 H+ + 1 13-hydroxy-octadecanoate (RHEA:52065)
6. 1 9-(9Z-hexadecenoyloxy)-octadecanoate + 1 H2O => 1 (9Z)-hexadecenoate + 1 9-hydroxy-octadecanoate + 1 H+ (RHEA:52069)
7. 1 12-(9Z-hexadecenoyloxy)-octadecanoate + 1 H2O => 1 12-hydroxyoctadecanoate + 1 H+ + 1 (9Z)-hexadecenoate (RHEA:52073)
8. 1 H2O + 1 13-(9Z-hexadecenoyloxy)-octadecanoate => 1 (9Z)-hexadecenoate + 1 13-hydroxy-octadecanoate + 1 H+ (RHEA:52077)
9. 1 H2O + 1 12-octadecanoyloxy-octadecanoate => 1 H+ + 1 octadecanoate + 1 12-hydroxyoctadecanoate (RHEA:52081)
10. 1 H2O + 1 13-octadecanoyloxy-octadecanoate => 1 13-hydroxy-octadecanoate + 1 H+ + 1 octadecanoate (RHEA:52085)
11. 1 H2O + 1 5-(9Z-hexadecenoyloxy)-octadecanoate => 1 (9Z)-hexadecenoate + 1 5-hydroxy-octadecanoate + 1 H+ (RHEA:52093)
12. 1 H2O + 1 9-octadecanoyloxy-octadecanoate => 1 H+ + 1 octadecanoate + 1 9-hydroxy-octadecanoate (RHEA:52097)
13. H2O + (9Z-octadecenoyl)-cholesterol => H+ + cholesterol + (9Z)-octadecenoate (RHEA:33876)
14. 1,2,3-tri-(9Z-octadecenoyl)-glycerol + H2O => (9Z)-octadecenoate + di-(9Z)-octadecenoylglycerol + H+ (RHEA:38576)